Organism: Pseudomonas aeruginosa PAO1
Location: Cytoplasmic
General function: transport, regulation of transcription, DNA-templated, molybdate ion transport
Specific function: hydrolase activity, acting on acid anhydrides, catalyzing transmembrane movement of substances, ATP binding, molybdenum ion binding, molybdate ion transmembrane transporter activity, transporter activity, sequence-specific DNA binding transcription factor activity

## Gene Ontology
Component: ATP-binding cassette (ABC) transporter complex
Function: hydrolase activity, acting on acid anhydrides, catalyzing transmembrane movement of substances; ATP binding; molybdenum ion binding; molybdate ion transmembrane transporter activity; transporter activity; sequence-specific DNA binding transcription factor activity
Process: transport; regulation of transcription, DNA-templated; molybdate ion transport

Protein: probable molybdenum transport regulator (PA0487); also called modR; modE